Relations of Homo sapiens BUB1B in PhosphoSitePlus, through Pathway Commons

BUB1B has its phosphorylation controlled by CDK1 [PMID 16964243, 17785528, 18420821, 18669648, 18691976, 19015317 and 37 more]; PLK1 [PMID 17376779, 17785528, 20016069, 21406692, 21712546, 23079597 and 6 more]; TTK [PMID 16964243, 18420821, 18669648, 18691976, 19015317, 19276368 and 36 more].
BUB1B has its state changed by CDK1 [PMID 16964243, 17785528, 18420821, 18669648, 18691976, 19015317 and 39 more].